Regulon: SKO1 regulon (part 3 of 3)
Species: Candida albicans SC5314
Database: YEASTRACT+
Systematic name: C1_03770W_A
Product: Sko1p
Targets: 4110 genes: 88 with DNA binding evidence, 4087 with expression evidence, 65 with both
Sign: positive means that the factor raises the gene's expression

YAF9, YCG1, YHB5, YIM1, YKE2, YMC1, YNK1, YPD1, YPT72, YTM1, YVC1, YVH1, ZCF21, ZCF3, ZCF35, ZCF4, ZCF9, ZPR1, ZUO1

Microarray analysis - WT vs TF Deletion (indirect evidence; PMID 23773966). Strain DAY185. Condition: Overnight cultures were diluted to OD₆₀₀ 0.2 in 100 ml YPD+uri, grown to OD₆₀₀ 1.0 at 30 °C, transferred to medium containing 1.0 M NaCl, and incubated for an additional 30 min at 30 °C. Transcription factor gene deletion. Genes negatively regulated (1066):
ABC1, ABP1, ACF2, ADH1, ADH2, ADP1, ADR1, AFG3, AGT1, AGA1, AGE2, AHA1, AHP1, ALD6, ALG1, ALS2, ALS4, AMO2, AMS1, ANT1, AOX1, APC1, APM4, ARA1, ARE2,
ARG3, ARH2, ARO10, ARO80, ARP2, ARP4, ARP8, ASG1, ASR2, ATG15, ATO10, ATX1, AUT7, BCK1, BCY1, BEM3, BLM3, BMT4, BMT6, BMT7, BNI1, BOI2, BPH1, BUD2, BUD5,
C1_00030C_A, C1_00210C_A, C1_00310W_A, C1_00320W_A, C1_00410C_A, C1_00530C_A, C1_00580W_A, C1_00760W_A, C1_00810W_A, C1_00970W_A, C1_00980W_A, C1_01040W_A, TSC13, C1_01090C_A, C1_01190C_A, C1_01340C_A, C1_01490W_A, C1_01540W_A, C1_01610C_A, C1_01820C_A, C1_01890C_A, C1_01900C_A, C1_02000W_A, C1_02060W_A, C1_02240W_A,
C1_02370C_A, C1_02440C_A, PMP5, C1_02720W_A, C1_02830W_A, ATG17, C1_02960C_A, C1_03050W_A, C1_03150C_A, C1_03240W_A, C1_03270W_A, C1_03280W_A, C1_03330C_A, C1_03460C_A, C1_03510C_A, C1_03540C_A, C1_03600W_A, C1_03660W_A, C1_03690W_A, C1_03910C_A, C1_03920C_A, C1_03990W_A, IFD1, RPN13, C1_04280C_A,
C1_04460C_A, C1_04700C_A, C1_04780C_A, C1_04960C_A, C1_05100W_A, C1_05370C_A, C1_05490C_A, C1_05610W_A, C1_05690C_A, C1_05830W_A, C1_05900W_A, C1_05930C_A, C1_05970W_A, C1_06120C_A, C1_06200W_A, C1_06390W_A, C1_06530C_A, C1_06600W_A, C1_06860W_A, C1_06910C_A, C1_07130C_A, C1_07220W_A, C1_07390W_A, C1_07470C_A, OSH2,
C1_08340C_A, C1_08390C_A, YPK1, C1_08800W_A, C1_08840W_A, PPR13, C1_09060C_A, C1_09070W_A, C1_09110W_A, C1_09240C_A, C1_09280W_A, C1_09500W_A, C1_09550W_A, C1_09650W_A, C1_09700W_A, CUB1, C1_09940W_A, HNV1, C1_10230C_A, C1_10240C_A, C1_10340W_A, C1_10360C_A, C1_10410W_A, C1_10570C_A, C1_10730W_A,
C1_10980W_A, C1_11090C_A, C1_11150W_A, C1_11200W_A, C1_11270W_A, C1_11510C_A, C1_11620W_A, C1_11670W_A, C1_11890W_A, C1_12240C_A, C1_12400C_A, C1_12540W_A, C1_12830C_A, C1_12950W_A, C1_13010W_A, C1_13690C_A, C1_13790C_A, C1_14030W_A, APL1, C1_14060W_A, C1_14430C_A, C1_14560C_A, C2_00190C_A, C2_00390C_A, C2_00540W_A,
C2_00590W_A, C2_00700W_A, C2_00730C_A, C2_00760C_A, C2_00770W_A, C2_00940W_A, C2_01040W_A, VPS54, C2_01230W_A, C2_01260W_A, C2_01310W_A, RPN9, C2_01340W_A, C2_01450C_A, C2_01460C_A, C2_01540W_A, C2_01630W_A, C2_01730W_A, C2_01820C_A, C2_02020W_A, C2_02040W_A, C2_02120W_A, C2_02260W_A, C2_02280W_A, C2_02410W_A,
VAM6, C2_02520W_A, C2_02530W_A, ECS3, MUD2, C2_02790C_A, C2_02840C_A, C2_02870W_A, BNA31, C2_03170W_A, C2_03340W_A, C2_03460C_A, C2_03500W_A, MNN42, C2_03900C_A, C2_03910C_A, C2_04100W_A, C2_04180C_A, C2_04340C_A, C2_04490W_A, C2_04620W_A, C2_04770W_A, C2_04790C_A, C2_04850C_A, C2_05060C_A,
C2_05130W_A, C2_05380W_A, C2_05530C_A, SNP1, C2_05770W_A, C2_05800C_A, C2_05810W_A, C2_05820W_A, C2_05860C_A, C2_06120C_A, C2_06320W_A, C2_06620W_A, C2_06770W_A, C2_06800C_A, C2_06990W_A, C2_07020C_A, ZTA1, C2_07140W_A, C2_07220W_A, C2_07240C_A, C2_07370W_A, C2_07430C_A, C2_07440C_A, C2_07510W_A, C2_07610C_A,
C2_08030W_A, YCK22, C2_08420W_A, C2_08450W_A, C2_08690C_A, C2_08720W_A, C2_08740W_A, C2_08830W_A, RPN12, C2_09560C_A, C2_09670C_A, C2_09710C_A, C2_09930W_A, C2_10050W_A, C2_10470C_A, C2_10650W_A, C2_10670W_A, C2_10850C_A, C3_00190W_A, C3_00360W_A, C3_00380C_A, C3_00610W_A, C3_00630W_A, C3_00730W_A, C3_00890C_A,
C3_00940W_A, C3_01130C_A, C3_01210C_A, C3_01220W_A, C3_01340W_A, C3_01510W_A, C3_01620W_A, SCM3, PAL1, C3_02030W_A, C3_02120W_A, C3_02260C_A, C3_02630C_A, C3_02890C_A, C3_02920W_A, C3_03270W_A, C3_03410C_A, C3_03430C_A, C3_03440C_A, C3_03530W_A, PHB12, C3_03830W_A, C3_03930W_A, C3_03980C_A, C3_04130W_A,
C3_04260W_A, C3_04330C_A, C3_04360W_A, C3_04720C_A, C3_04740C_A, C3_04800C_A, C3_04970C_A, C3_05010C_A, C3_05020W_A, C3_05090C_A, C3_05360C_A, C3_05460W_A, C3_05510W_A, C3_05550C_A, C3_05790C_A, C3_05850W_A, HAL3, C3_06280W_A, C3_06290W_A, C3_06350W_A, C3_06600C_A, C3_06630W_A, C3_06660C_A, C3_06680C_A, C3_06690C_A,
C3_06710W_A, C3_06730W_A, TAF12, C3_06860C_A, C3_06920W_A, C3_06990W_A, C3_07070C_A, C3_07100C_A, C3_07120W_A, C3_07170C_A, C3_07380W_A, C3_07430W_A, C3_07540C_A, C3_07630C_A, C3_07880C_A, VMA6, C4_00030C_A, C4_00070C_A, C4_00170W_A, C4_00320C_A, C4_00500W_A, C4_00580W_A, C4_00840W_A, C4_01020C_A, C4_01420W_A,
C4_01560C_A, C4_01720C_A, ATG11, C4_01840C_A, C4_01950W_A, C4_01960C_A, C4_02160C_A, C4_02340W_A, C4_02450W_A, C4_02570C_A, C4_02700W_A, C4_02930W_A, MGM1, C4_03080W_A, C4_03130W_A, C4_03190W_A, AIF1, C4_03410W_A, C4_03560W_A, C4_03810W_A, C4_03920W_A, C4_03990C_A, C4_04010W_A, C4_04090C_A, C4_04140W_A,
SAK1, C4_05000W_A, C4_05390W_A, SEG1, C4_05730W_A, C4_05800C_A, C4_05810W_A, C4_05870C_A, C4_05890W_A, REV1, C4_06140C_A, C4_06690C_A, C4_06790W_A, SEM1, C4_06960W_A, C5_00100C_A, C5_00140C_A, UBC13, C5_00750C_A, C5_01050C_A, C5_01200W_A, C5_01230C_A, C5_01260W_A, C5_01310W_A, C5_01350W_A,
C5_01420W_A, C5_01880C_A, C5_01890W_A, INP54, C5_01980C_A, C5_02040W_A, DOP1, C5_02110W_A, C5_02210W_A, C5_02220C_A, PRE4, C5_02390C_A, C5_02450W_A, C5_02510C_A, C5_02800C_A, C5_02830W_A, C5_02920W_A, C5_03100C_A, C5_03140C_A, C5_03480C_A, C5_03690W_A, C5_03770C_A, C5_03830C_A, C5_03950W_A, C5_03980W_A,
C5_04050W_A, C5_04390C_A, C5_04420W_A, C5_04470C_A, CSU57, C5_04620C_A, C5_04890C_A, C5_04920C_A, C5_05000C_A, C5_05010W_A, C5_05020C_A, C5_05070W_A, C5_05130C_A, C5_05140W_A, C5_05150C_A, C5_05440C_A, C5_05510C_A, C6_00170C_A, C6_00210W_A, C6_00240C_A, C6_00250W_A, C6_00310W_A, C6_00390W_A, C6_00550W_A, C6_00710W_A,
GPX31, C6_00900C_A, C6_01090C_A, C6_01370W_A, C6_01460C_A, C6_01480W_A, C6_01750C_A, C6_02030C_A, C6_02140W_A, C6_02180W_A, C6_02280W_A, C6_02290C_A, C6_02490C_A, C6_02560W_A, C6_02640C_A, C6_02680W_A, C6_02720C_A, C6_02810C_A, C6_02940C_A, C6_02970C_A, C6_03050C_A, C6_03150C_A, C6_03300C_A, C6_03330C_A, C6_03420W_A,
C6_03470W_A, C6_03520C_A, CCZ1, C6_03620C_A, C6_03780C_A, C6_03950C_A, C6_04050W_A, C6_04080W_A, C6_04290W_A, C6_04410C_A, C6_04480C_A, C7_00120W_A, C7_00130W_A, C7_00260C_A, C7_00300W_A, C7_00310C_A, C7_00340C_A, C7_00450C_A, C7_00590W_A, C7_00830C_A, GDA100, C7_01100C_A, C7_01280C_A, C7_01480W_A, COE2,
C7_02130W_A, C7_02420C_A, C7_02530C_A, C7_02780W_A, C7_03000C_A, C7_03030W_A, C7_03260C_A, C7_03280C_A, C7_03310W_A, C7_03550C_A, C7_03650W_A, C7_03860W_A, C7_03970C_A, SSQ1, C7_04090C_A, ENV7, C7_04260W_A, C7_04310C_A, C7_04320W_A, C7_04340C_A, CAF16, CAN2, CAP1, CAR2, CAS4,
CAT1, CAT2, CBK1, CCH1, CCN1, CCP1, CCR4, CCS1, CDC37, CDC48, CDH1, CDR11, CFL5, CHA1, CIRT4B, CLA4, CLB2, CLC1, CLN3, COX15, COX19, CPH1, CPP1, CPY1, CRH11,
CRP1, CRZ2, CR_00310C_A, CR_00840C_A, CR_00880W_A, CAB3, CR_00990W_A, CR_01080W_A, CR_01170W_A, CR_01180W_A, CR_01600C_A, CR_01790C_A, CR_02300C_A, CR_02410W_A, CR_02460W_A, CR_02510W_A, CR_02610C_A, CR_02880W_A, CR_02930W_A, CR_02960W_A, CR_03000C_A, CR_03110W_A, CR_03120W_A, CR_03130W_A, CR_03230W_A,
CR_03260W_A, CR_03320C_A, CR_03470W_A, CR_03520C_A, CR_03620C_A, CR_03740C_A, CR_03930C_A, CR_04150W_A, ARP5, CR_04490C_A, CR_04760C_A, CR_04860C_A, CR_04870C_A, BIR1, CR_05160C_A, CR_05440W_A, CR_05460W_A, CR_05540C_A, CR_05640C_A, CR_05750W_A, CR_05970C_A, CR_05980W_A, CR_06090W_A, CR_06270W_A, CR_06310W_A,
CR_06320C_A, CR_06430W_A, HRD1, CR_06510W_A, CR_06680C_A, CR_06690C_A, CR_06770C_A, CR_06820W_A, CR_06930W_A, ORC5, CR_06980W_A, CR_07160C_A, CR_07250C_A, CR_07480W_A, CR_07700W_A, CR_07780W_A, CR_08040W_A, CR_08300C_A, CR_08350W_A, CR_08400C_A, CR_08670C_A, CR_08920W_A, CR_09140C_A, CR_09230C_A, UBC7,
CR_09490W_A, CR_09570W_A, CR_09670C_A, CR_09830W_A, CR_10610C_A, CSC25, CSH1, CSP37, CTA1, CTA2, CTA24, CTN3, CUE5, CUP1, CUP2, CWH8, CYB2, CYM1, CYR1, DAC1, DAG7, DAK2, DAL4, DAO1, DAO2,
DBR1, DCK2, DDI1, DDR48, DES1, DLD1, DNM1, DOA1, DOA4, DOG1, DOS2, DOT5, DPP2, DQD1, DRS1, DSE1, DSL1, DUR4, DUR7, EAF6, EBP7, ECI1, ECM14, ECM18, ECM21,
ECM29, ECM4, EFG1, EHD3, ENA2, ERG27, EXO84, FAA21, FAB1, FAD1, FBP1, FCR1, FCY24, FDH1, FDH3, FGR14, FGR27, FGR3, FGR32, FGR34, FGR41, FGR44, FGR6-10, FMP27, FOX2,
FPG1, FUN31, GAD1, GAL10, GAP1, GDB1, GDH2, GLC3, GLK1, GLK4, GLO2, GLX3, GLY1, GND1, GNP1, GOA1, GOR1, GPH1, GPM1, GPR1, GPX2, GPX3, GRE2, GSL1, GST3,
GSY1, GTT11, GUP1, GYP1, GYP7, GZF3, HAK1, HAL22, HAT2, HEM4, HGT6, HHT2, HNT1, HOM3, HOM6, HOS1, HOS3, HRT2, HSE1, HSL1, HSM3, HSP104, HSP12, HSP70, HSP78,
HXK2, HYM1, ICL1, IDP2, IFA21, IFK2, IFM1, IFM3, IFU5, IML2, IMP1, IPK2, IRE1, JEM1, JEN2, KAR5, KIC1, KIN2, KNS1, KOG1, KSP1, KTR4, LAP41, LCB4, LHS1,
LIP5, LIP6, LIP7, LPD1, LPG20, LYS2, LYS9, MAL2, MAM33, MAS1, MBP1, MCA1, MDH1, MDH1-1, MDH1-3, MDL1, MDR1, MED10, MED15, MED17, MED19, MED22, MED9, MET15, MFG1,
MHP1, MIA40, MID1, MIH1, MNN13, MNN26, MNN4, MNN45, MON2, MP65, MRP8, MRPL10, MRR1, MRS2, MRS7, MSH3, MSM1, MSN5, MTR10, MUM2, MVB12, MXR1, MYO5, NAG1, NAM2,
NAP1, NBP35, NCE4, NCR1, NGG1, NIK1, NPL4, NPL6, NPR1, NPR2, NPT1, OCA1, OFR1, OSM1, OSM2, OYE22, PBP2, PCK1, PDI1, PDX3, PEP3, PET100, PEX13, PEX19, PEX3,
PEX5, PEX6, PEX7, PFK2, PFK26, PGA38, PGI1, PHB1, PHM5, PHO100, PHO13, PHO81, PHO89, PHR1, PHR2, PIM1, PIN4, PLD1, PNC1, POB3, POM152, POP2, POT1, POX1, POX1-3,
PPH21, PPH3, PPZ1, PR26, PRA1, PRB1, PRC2, PRE10, PRE2, PRE3, PRE5, PRE9, PRM1, PRN1, PRO3, PRP13, PRP22, PRS, PSF1, PST1, PST2, PUP1, PUP2, QDR1, QDR2,
RAD3, RAD50, RAD52, RAD7, RAD9, RAS1, RAX2, RFC3, RCN1, RDI1, RFA1, RGA2, RHO1, RHO3, RIM20, RIM9, RNR21, RNR22, ROM2, ROT2, RPC31, RPN1, RPN10, RPN2, RPN3,
RPN5, RPN7, RPN8, RPO21, RPS27A, RPT1, RPT2, RPT4, RPT6, RSP5, RTT109, RVS167, SAC6, SAP9, SCL1, SCO1, SCT1, SDC1, SDS22, SEC13, SEC18, SEC20, SEC5, SEC7, SFI1,
SFT1, SFU1, SHA3, SHE9, SHP1, SHY1, SIM1, SIN3, SIR2, SIS1, SKI2, SKI8, SKN1, SLA2, KER1, SMC3, SMI1B, SMP2, SNF1, SNF2, SNF4, SNF5, SNU114, SOD1, SOK1,
SOL3, SPC2, SPO11, SPP1, SPT20, SPT3, SRB9, SRP101, SRP54, SRR1, SRV2, SSD1, SSN3, STE24, STN1, STP4, STV1, SUN41, SWC4, SWI4, SYS1, TAC1, TAF145, TAF19, TAF4,
TDH3, TEA1, TFG1, TFS1, TGL99, TLO1, TLO13, TLO4, TLO9, TPI1, TPK1, TPK2, TPO3, TPS1, TPS2, TPS3, TRK1, TRX2, TRY6, TTR1, UBA1, UBC15, UBC8, UBI4, UBP6,
UCF1, UGA2, UGT51C1, UME1, UME7, URE2, USO6, VCX1, VMA22, VPS11, VPS13, VPS15, VPS16, VPS20, VPS21, VPS22, VPS28, VPS35, VPS4, VPS52, VPS53, WH11, XYL2, YAH1, YCP4,
YDC1, YME1, YMX6, YOR1, YUH2, ZCF1, ZCF13, ZCF14, ZCF18, ZCF24, ZCF39, ZCF8, ZDS1, ZNC1, ZWF1, C1_13150W_A

Microarray analysis - wt vs TF mutant (indirect evidence; PMID 24681685). Strain SC5314. Condition: Hypoxia (30 min). Genes negatively regulated (199):
AAH1, ADH2, ADH5, AGO1, AHP1, ALP1, ALS4, ALS9, ARE2, ASG1, ATC1, BMT6, C1_00210C_A, GAC1, C1_01950C_A, C1_03510C_A, C1_04590W_A, C1_05540C_A, C1_05950C_A, C1_07360W_A, C1_08350C_A, C1_08780W_A, C1_11200W_A, C1_11270W_A, C1_11580W_A,
C1_14190C_A, C1_14630C_A, C2_00740C_A, C2_00760C_A, C2_01250W_A, C2_06760C_A, C2_07420W_A, C2_07630C_A, FPK1, C3_01540W_A, C3_01940C_A, C3_02790W_A, C3_03230C_A, C3_06140W_A, C3_06560W_A, C3_06700C_A, C3_06860C_A, C3_06920W_A, C4_00950C_A, C4_01760W_A, C4_01800W_A, C4_01970W_A, GPI14, C4_03000C_A, C4_03600C_A,
C4_05590W_A, C4_06660W_A, C5_00390C_A, DNF2, C5_03510C_A, C5_05360C_A, C5_05440C_A, C6_01420C_A, CMI1, C6_02560W_A, C6_03320W_A, C6_04480C_A, C6_04650W_A, C7_01650W_A, C7_01940C_A, C7_03230C_A, C7_03860W_A, CDC19, CDR4, CHA1, CMK1, COX15, CPH1, CRP1, CR_02460W_A,
CR_04120C_A, CR_05440W_A, HRD1, CR_06570C_A, CR_06650C_A, CR_07160C_A, CR_07480W_A, CR_08300C_A, CR_09010C_A, CR_09140C_A, UBC7, CR_09530C_A, CTA4, CTA9, CUP1, CWH8, CYS3, DAK2, DDR48, DOG1, DOT5, EBP1, ECM17, ECM3, ECM331,
ERG1, ERG11, ERG251, ERG3, ERG4, ERG5, ERG6, ERG7, ERO1, FCY2, FGR17, GCV1, GCY1, GDB1, GDH3, GLK1, GLK4, GNP1, GPD1, GPD2, GPH1, GPM2, GRE3, GST2, GSY1,
HEM13, HGT6, HOM3, HRK1, HSP70, HXK2, IFD6, IFE2, MET10, MET14, MET15, MET2, MET3, MET6, MNN21, MNN22, MSN4, MUP1, NCP1, NCR1, OFD1, OLE1, OPI1, OPT8, OSM1,
OYE23, PCL5, PDX3, PFK1, PFK2, PGA10, PGA18, PGA45, PGA7, PGI1, PGK1, PGM2, PHO113, PHO15, PRD1, PSA2, PSF2, PTR22, QDR1, RAD16, RBT5, RHR2, RIB3, RIB4, RNR1,
RNR21, RNR22, SCS7, SCT2, SEO1, SLD1, SMF3, SNZ1, STF2, SUL2, SUR2, SYG1, TPO3, TPS1, TPS2, TPS3, UCF1, UPC2, URA1, WH11, XKS1, XYL2, YVC1, ZSF1

Microarray analysis - wt vs TF mutant (indirect evidence; PMID 24681685). Strain SC5314. Condition: Hypoxia (90 min). Genes negatively regulated (147):
ABP1, ACB1, ACC1, ACH1, ADH1, ADH2, ADH5, AGO1, AHP1, ALD5, ALS4, AMS1, ARE2, ASR1, ATO2, BMT4, GAC1, C1_01360C_A, C1_03510C_A, C1_04590W_A, C1_05950C_A, C1_09060C_A, C1_10320W_A, C1_10710C_A, C1_11200W_A,
C1_11270W_A, C2_03020C_A, C2_07630C_A, FPK1, C2_09590C_A, C3_01540W_A, C3_01820W_A, C3_05760W_A, C3_06700C_A, C4_01290W_A, C4_01300W_A, C4_03000C_A, C5_00750C_A, C5_01070C_A, SRG1, C5_05360C_A, C6_00890W_A, C6_02560W_A, C6_02980C_A, C6_03320W_A, C6_03960W_A, C7_03310W_A, C7_03860W_A, CAT1, CBP1,
CBR1, CDC19, CDR4, CDS1, CHA1, CPH1, CPY1, CR_00130C_A, CR_04120C_A, CR_05440W_A, CR_05750W_A, CR_07160C_A, CR_07480W_A, CR_09140C_A, UBC7, CWH8, CYB5, CYP1, DAK2, DDR48, EBP1, ECM331, ENO1, ERG1, ERG10,
ERG11, ERG24, ERG251, ERG26, ERG3, ERG4, ERG5, ERG6, ERV29, FAS1, FBA1, FTH1, GAC2, GDB1, GLK1, GLK4, GLX3, GND1, GPH1, GPM1, GRE2, HEM13, HGT6, HRQ2, HRT2,
HSP104, HSP70, IFD6, IFU5, ISN1, LAP3, LAP41, MET3, MNN13, NCP1, NCR1, OLE1, OSM1, OYE23, PFK1, PFK26, PGA10, PGA18, PGA45, PGA7, PGI1, PGK1, PHO15, PLB4.5, PSA2,
QDR1, RBT5, RCT1, RHR2, RNR22, SAP9, SCS7, SET3, SLC1, SLD1, SMP2, SOD6, STF2, STV1, SUR2, TEF4, TPI1, TPS1, TPS3, URA1, WH11, XYL2

Microarray analysis - wt vs TF mutant (indirect evidence; PMID 24681685). Strain SC5314. Condition: Hypoxia (60 min). Genes negatively regulated (173):
ACB1, ACC1, ADH1, ADH2, ADH5, AGO1, AHP1, ALS4, ARE2, ATC1, ATO2, BMT4, BMT6, GAC1, C1_03510C_A, C1_04590W_A, C1_05540C_A, C1_05950C_A, C1_09060C_A, C1_10710C_A, C1_11080W_A, C1_11200W_A, C1_11270W_A, C1_13330C_A, C1_14630C_A,
C2_06760C_A, C2_07140W_A, C2_08390W_A, FPK1, C2_09590C_A, C3_01540W_A, C3_01940C_A, C3_03370C_A, C3_05250C_A, C3_06560W_A, C3_06700C_A, C3_06710W_A, C3_06860C_A, C4_00750C_A, C4_01290W_A, C4_01300W_A, C4_01760W_A, C5_01070C_A, SRG1, C5_03510C_A, C5_05360C_A, C6_00890W_A, C6_02560W_A, C6_02980C_A, C6_03320W_A,
C7_03310W_A, C7_03860W_A, CBP1, CBR1, CDC19, CDR4, CHA1, CMK1, CPH1, CR_00130C_A, CR_04120C_A, CR_05440W_A, CR_05750W_A, HRD1, CR_07160C_A, CR_07480W_A, CR_09330C_A, UBC7, CR_09620C_A, CWH8, CYB5, CYP1, DAG7, DAK2, DDR48,
ECM3, ECM331, EHT1, ERG1, ERG10, ERG11, ERG2, ERG24, ERG251, ERG26, ERG3, ERG4, ERG5, ERG6, ERG7, ERO1, ERV29, FAD2, FAS1, FBA1, FCY2, FET34, FTH1, FTR1, GAC2,
GLK1, GLK4, GPD2, GPH1, GPM1, GSY1, HEM13, HGT6, HRT2, HSP70, HXK2, IFD6, IFE2, IML2, INO1, LAP3, LIG4, MET10, MET15, MET3, MNN13, MSN4, NCP1, NCR1, OLE1,
OSM1, OYE23, PDC11, PDX3, PFK1, PFK2, PGA10, PGA18, PGA45, PGA7, PGI1, PGK1, PHO15, PLB4.5, PSA2, QDR1, RBE1, RBT4, RBT5, RCT1, RHR2, RIB3, RNR1, RNR21, RNR22,
SCS7, SCT2, SET3, SLC1, SLD1, SMF3, SSU1, STF2, STV1, SUR2, TEF4, TPI1, TPS1, TPS2, TPS3, UCF1, UPC2, URA1, WH11, XYL2, YVC1, YWP1, ZSF1

Microarray analysis - wt vs TF mutant (indirect evidence; PMID 24681685). Strain SC5314. Condition: Hypoxia (30 min). Genes positively regulated (124):
ACO1, ADE6, AHR1, ALA1, AOX2, ATP1, ATP14, ATP20, ATP4, ATP7, BMS1, C1_00160C_A, C1_01010W_A, C1_01490W_A, C1_01910W_A, C1_02650W_A, C1_03790C_A, C1_04180W_A, C1_04360C_A, QCR10, C1_07820W_A, C1_08610C_A, C1_09330W_A, C1_09430W_A, C1_12910W_A,
C2_04080W_A, C3_01560W_A, C3_03340C_A, C3_05280C_A, C4_00330C_A, C5_00260W_A, C6_00920W_A, C6_01360W_A, C6_01890C_A, C6_02330W_A, C6_03370W_A, C7_01030C_A, C7_01430C_A, CAT1, CAT2, CCC1, CDG1, CHT2, COX4, COX5, CRD2, CR_01780W_A, VHT1, CR_03530W_A, CR_07080W_A,
CR_10140W_A, CSI2, CTR1, CUP9, CYC1, CYT1, DBP3, DIM1, DIP2, ELF1, ENA21, ERB1, FAA21, FET31, FRE10, FRE7, FTR1, FTR2, FUM12, GAL7, GDH2, GZF3, HGT10, HHF22, HHT2,
HTA2, IDH1, IDH2, IDP2, IHD1, KGD1, KGD2, KRE30, KRR1, LSC1, LSC2, MAE1, MAK21, MCR1, MDH1-1, MDR1, MIR1, NOG2, NOP1, PDA1, PDB1, PET9, PHM7, PTC8, PTP3,
PUS7, QCR2, QCR7, RLP24, RPA190, RPC19, RTA2, RTA3, SHA3, SMF12, SNQ2, SOD2, SOF1, SPB1, SSA2, SSU1, SUI1, TSR1, TYE7, URA2, URA7, UTP21, YNK1, ZPR1

Microarray analysis - wt vs TF mutant (indirect evidence; PMID 24681685). Strain SC5314. Condition: Hypoxia (60 min). Genes positively regulated (133):
ACO1, ACO2, ADE2, ADE6, ALO1, ALS1, ARD, ATF1, ATP1, ATP14, ATP20, ATP4, ATP7, BMT1, C1_01010W_A, C1_01490W_A, C1_01910W_A, C1_02650W_A, C1_03790C_A, C1_04360C_A, C1_04600C_A, QCR10, C1_07820W_A, C1_09330W_A, C1_11320C_A,
C1_12280C_A, C1_12910W_A, C2_01690W_A, C2_01740C_A, C2_08180C_A, C3_01560W_A, C3_01850W_A, C3_03340C_A, QCR6, C4_00330C_A, C4_03720C_A, C4_03830W_A, C5_00260W_A, DNF2, C5_01040W_A, C5_02410C_A, C5_03480C_A, C6_00920W_A, C6_01360W_A, C6_01890C_A, C6_02330W_A, C6_03370W_A, C7_00770W_A, C7_01030C_A, C7_01430C_A,
CCC1, CIT1, COX4, COX5, CRD2, CR_01780W_A, CR_03530W_A, CR_04750W_A, CR_07080W_A, CR_09110C_A, CR_10140W_A, CUP9, CYC1, CYT1, DBP2, DIM1, DIP2, ELF1, ENA21, ERB1, FAD3, FET31, FUM11, FUM12, GAP4,
GDH3, GZF3, HGT10, HSP60, IDH1, IDH2, ISU1, KGD1, KGD2, KRE30, KRR1, LSC1, LYS22, LYS4, MAE1, MAK21, MCR1, MDH1-1, MEU1, MIR1, MRP7, MRPL3, MSS116, NOG2, NOP1,
OPT1, PAM18, PCK1, PET9, PHM7, PHO84, PTC8, PUS7, PWP2, QCR2, QCR7, RLP24, RMS1, RPA190, RPC19, RPL7, RRP15, SDH12, SMF12, SOD2, SOF1, SPB1, SSC1, SSF1, TEC1,
TOM20, TSR1, TYE7, URA2, UTP21, YHB1, YHM1, YNK1

Microarray analysis - wt vs TF mutant (indirect evidence; PMID 24681685). Strain SC5314. Condition: Hypoxia (90 min). Genes positively regulated (126):
ACO2, ADE2, ADE6, AHR1, AIP2, ALO1, ALS1, APT1, ASN1, ATF1, ATP1, ATP14, ATP20, ATP4, ATP7, C1_00160C_A, C1_01490W_A, C1_01910W_A, C1_02650W_A, C1_03790C_A, C1_04360C_A, C1_04600C_A, C1_07820W_A, C1_07950C_A, C1_08350C_A,
C1_09330W_A, C1_12280C_A, C1_12910W_A, C2_01690W_A, C2_01740C_A, C2_04080W_A, C3_01560W_A, C3_01850W_A, C3_03340C_A, QCR6, C4_00330C_A, C4_07150W_A, C5_01040W_A, C5_02410C_A, C5_02590C_A, C6_00920W_A, C6_01890C_A, C6_02230W_A, C6_02330W_A, C6_03370W_A, C7_00770W_A, C7_01030C_A, C7_03270W_A, CAM1, CAN2,
CCC1, CEF3, CHT2, CIT1, COX4, CRD2, CR_01780W_A, CR_03530W_A, CR_10140W_A, CUP9, CYC1, CYT1, DBP2, DBP3, DED1, DIM1, DIP2, DIP5, DOT4, ECM17, ELF1, ENA21, ERB1, ERG25, FAD3,
FET31, FTR2, FUM11, FUM12, GDH3, GPX2, GUT2, GZF3, IDH1, IDH2, ILV3, KGD1, KRE30, KRR1, LSC1, LSC2, LYS22, LYS4, MAE1, MAK21, MET14, MEU1, MIR1, MSS116, NOP1,
OPT1, PCK1, PET9, PHO84, PHO87, PUS7, QCR2, QCR7, RLP24, RPA190, RPC19, RPL7, RRS1, SDH12, SOF1, SPB1, SSC1, SUT1, TSR1, TYE7, URA2, URA7, UTP21, YHB1, YHM1,
YNK1

Microarray analysis - wt vs TF mutant (indirect evidence; PMID 24681685). Strain SC5314. Condition: Hypoxia (10 min). Genes negatively regulated (175):
ADH5, AGP2, AHP1, ALS9, ARA1, ARE2, ATC1, BMT4, BUB3, C1_00210C_A, GAC1, C1_01360C_A, C1_01950C_A, C1_03120W_A, C1_04590W_A, C1_05540C_A, C1_07360W_A, C1_08350C_A, C1_08780W_A, C1_09000W_A, C1_11580W_A, C1_11850W_A, C1_14190C_A, C1_14630C_A, C2_00740C_A,
C2_00760C_A, C2_02580W_A, C2_07140W_A, C2_07420W_A, C2_07630C_A, C2_07640W_A, C2_08390W_A, FPK1, C2_09710C_A, C3_01220W_A, C3_01540W_A, C3_01940C_A, C3_06560W_A, C3_06700C_A, C3_06860C_A, C3_06920W_A, C4_00950C_A, C4_01760W_A, GPI14, C4_02620C_A, C4_03370C_A, C4_03600C_A, C4_05590W_A, C4_06660W_A, C5_00390C_A,
SRG1, C5_03510C_A, C5_04050W_A, C5_05360C_A, C6_00290W_A, CMI1, C6_02420W_A, C6_02560W_A, C6_03320W_A, C6_04480C_A, GDA100, C7_01650W_A, C7_01940C_A, C7_03860W_A, C7_04280C_A, CBP1, CDC34, CDR4, CHA1, CMK1, COX15, CRG1, CRP1, CR_03260W_A, CR_03620C_A,
CR_05440W_A, CR_05750W_A, HRD1, CR_06570C_A, CR_07160C_A, CR_07480W_A, CR_08300C_A, CR_09010C_A, CR_09140C_A, UBC7, CR_09460C_A, CR_09530C_A, CTA4, CWH8, DAK2, DDR48, DIP5, DOT5, ECM21, ECM3, ERG1, ERG3, ERO1, FCY2, FGR17,
GCV1, GDB1, GDH2, GLC3, GLK1, GLK4, GPD1, GPH1, GPM2, GPX3, GRE3, GSY1, HEM13, HGT6, HIP1, HOM3, HRT2, HSP70, HXK2, IFD6, IFE2, ISN1, LAP3, LIG4, MAF1,
MDH1-3, MEP1, MET3, MSN4, NPR1, NTH1, OFD1, OPI1, OSM1, OSM2, PCL7, PDX3, PGA10, PGA45, PGA7, PGM2, PHO113, PHO15, PIR1, PRB1, PRD1, PRP13, PSA2, PSF2, PTP2,
PTR22, PUT1, QDR1, RAD16, RAS2, RHR2, RIB3, RNR22, SCS7, SEC2, SLD1, SNZ1, STF2, STV1, SUR2, TPO3, TPS1, TPS2, TPS3, UCF1, UPC2, WH11, XKS1, YHB1, ZSF1

Microarray analysis - wt vs TF mutant (indirect evidence; PMID 24681685). Strain SC5314. Condition: Hypoxia (10 min). Genes positively regulated (102):
AHR1, ATP20, ATP7, BMS1, C1_00160C_A, C1_02450C_A, C1_02650W_A, C1_03790C_A, C1_08610C_A, C1_09330W_A, C1_09430W_A, C1_10880W_A, C1_12910W_A, C2_04080W_A, C2_05580W_A, C2_08180C_A, C2_10740C_A, C3_00030C_A, C3_01520C_A, C3_01560W_A, C3_04510W_A, C3_05280C_A, C5_02590C_A, C6_01360W_A, C6_01890C_A,
C6_02090C_A, C6_02230W_A, C7_01030C_A, CCC1, CHK1, CHO2, CHT2, CRD2, CR_00460C_A, CR_01780W_A, CR_03530W_A, CR_07080W_A, CR_09110C_A, CR_10140W_A, CSI2, CTR1, CUP9, CYC1, DBP2, DBP3, DED1, DIM1, DIP2, DOG1, DOT4,
EMP70, ENA21, ERB1, ERG25, FAD3, FLU1, FRE10, FTR2, GAP4, HAP41, HGT10, HMX1, HNM1, IDH1, IDH2, IHD1, IPT1, KRE30, KRR1, KTI11, LSC2, MAK21, MDR1, MIR1, NMD3,
NOG2, NOP1, PHM7, PHR1, PRI2, PWP2, PZF1, QCR2, QCR7, RLP24, RMS1, RPA190, RPC19, RPL7, RRN3, RRP15, SKN1, SNQ2, SOD2, SOF1, SPB1, TRM1, TSR1, URA7, UTP21,
XOG1, YVH1
